Plch2 (MGI:MGI:2443078)
GO-CAM causal activity model. Organism: Mus musculus.

Annotated activities:
- Plch2 has C-type glycerophospholipase activity; occurs in brain [direct assay: PMID 15899900]
- Plch2 acts causally upstream of or within phosphatidylinositol metabolic process (occurs in brain) [direct assay: PMID 15899900]
Other statements:
- Plch2 (located in plasma membrane) [direct assay: PMID 15899900]